gamma-Aminobutyric Acid
Morone americana, Comparative Toxicogenomics Database, MeSH D005680

Gamma-Aminobutyric Acid results in increased activity of protein:
- GABRR1 (PMID 12106692)

Interactions in context:
- gamma-Aminobutyric Acid results in increased activity of [GABRR1 protein binds to GABRG2 protein] (PMID 12106692)
- Pentobarbital promotes the reaction [gamma-Aminobutyric Acid results in increased activity of [GABRR1 protein binds to GABRG2 protein]] (PMID 12106692)
